Regulog: BC2903 - Bacillales
Species: Bacillales
Database: RegPrecise 3
Biological process: Multidrug resistance; Multidrug efflux
Regulator family: GntR/Others
Regulator type: Transcription factor
Genomes: Bacillus clausii KSM-K16 (6 genes); Oceanobacillus iheyensis HTE831 (6 genes); Bacillus cereus ATCC 14579 (4 genes); Bacillus halodurans C-125 (3 genes); Paenibacillus sp. JDR-2 (3 genes)
Most common sites: TATGGTTAATTACATAAGTAATGAACCTAT, TATGGTTAACTACATAACCAGCTAACCAAA, TATAGTTGATTACACTACTAATCAACCAAT, TATAGTTATACACATGAGTATATAACCGTA, TATGGTTAGTTACATAAGTAATTAACCAAT, TATGGTTAGTTACATAAGTAATGAACCAAG

Regulated gene orthologs, most conserved first:
- BC2903 (Transcriptional regulator, GntR family): 5 of 5 genomes (ABC0622, OB0429, BC2903, BH3492, Pjdr2_5967)
- lp_2743 (ABC-type multidrug transport system, ATPase component): 5 of 5 genomes (ABC0621, OB0428, BC2902, BH3493, Pjdr2_5968)
- lp_2744 (ABC-type multidrug transport system, permease component): 5 of 5 genomes (ABC0620, OB0427, BC2901, BH3494, Pjdr2_5969)
